# ZEB1
Type: protein
Organism: Homo sapiens
Identifier: P37275
Protein name: Zinc finger E-box-binding homeobox 1

Curated causal relations that act on it:
- SMARCA4 (SWI/SNF-related matrix-associated actin-dependent regulator of chromatin subfamily A member 4) up-regulates ZEB1 by binding.
  Evidence (PMID 20418909; Homo sapiens): Zeb1 represses e-cadherin transcription / we reported that brg1 binds to the ntr of zeb1 acting as its co-repressor in the regulation of the e-cadherin promoter.
- ATM (Serine-protein kinase ATM) up-regulates the activity of ZEB1 by phosphorylation at Ser585 (GDGNLSPsQPPLKNL).
  Evidence (PMID 25086746; Homo sapiens): Mechanistically, ATM kinase phosphorylates and stabilizes ZEB1 in response to DNA damage, and ZEB1 in turn directly interacts with USP7 and enhances its ability to deubiquitinate and stabilize CHK1, thereby promoting homologous recombination-dependent DNA repair and resistance to radiation. Therefore, ATM dependent phosphorylation of ZEB1 at S585 is crucial for IR induced stabilization of ZEB1 but not the interaction between ZEB1 and USP7.
- LBX1 (Transcription factor LBX1) increases the expression of ZEB1 by transcriptional regulation.
  Evidence (PMID 19651985; Homo sapiens, HEK-293T cell): Compared with the empty vector, LBX1 induced increased promoter activity of threefold to fourfold and fivefold to sixfold for ZEB1 and Snail1, respectively
- SALL4 (Sal-like protein 4) increases the expression of ZEB1 by transcriptional regulation (indirect).
  Evidence (PMID 23954296; Homo sapiens, breast cancer cell line): Our shRNA-mediated SALL4 knockdown system and SALL4 overexpression system revealed that SALL4 suppresses the expression of adhesion gene CDH1, and positively regulates the CDH1 suppressor ZEB1.
- SNAI1 (Zinc finger protein SNAI1) increases the expression of ZEB1 by transcriptional regulation.
  Evidence (PMID 18832382; Homo sapiens): We then analyzed the effect of Snail1 depletion on expression of the other four E-cadherin repressors, whose levels become increased by HMGA2 overexpression, Snail2, ZEB1, ZEB2, and Twist in the same panel of cells (Fig. 7, A–C). Depletion of the induced Snail1 levels by the shRNA led to a concomitant and significant decrease in Snail2, ZEB1, and ZEB2 mRNA levels. In the case of ZEB1 and ZEB2, their expression was decreased almost down to the levels of the parental epithelial cells (NMuMG-m). In contrast, Twist levels remained unaltered by the knock-down of endogenous Snail1 (Fig. 7C). These results demonstrate that Snail1 regulates specifically the expression of Snail2, ZEB1, and ZEB2 but not that of Twist. The data suggest that HMGA2 causes EMT by inducing at least two primary transcriptional mediators of this process, Snail1 and Twist.
- FBXO45 (F-box/SPRY domain-containing protein 1) destabilizes ZEB1 by binding.
  Evidence (PMID 25460509; Homo sapiens, HEK-293 cell): One of the hallmarks of EMT is loss of E-cadherin and gain of N-cadherin expression, which are regulated by the core EMT-inducing transcription factors (EMT-TFs), such as Zeb1/2, Snai1/2 and Twist1. Here, we find that EMT-TFs can be dynamically degraded by an atypical ubiquitin E3 ligase complex Skp1-Pam-Fbxo45 (SPFFbxo45) through the ubiquitin proteasome system (UPS). The key step is recognition of EMT-TFs by Fbxo45 through its SPRY domain for Zeb2, or F-box domain for the other three EMT-TFs Snai1, Snai2 and Twist1, respectively.
- Skp1-Pam E3 (complex: MYCBP2, SKP1) destabilizes ZEB1 by polyubiquitination.
  Evidence (PMID 25460509; Homo sapiens, HEK-293 cell): One of the hallmarks of EMT is loss of E-cadherin and gain of N-cadherin expression, which are regulated by the core EMT-inducing transcription factors (EMT-TFs), such as Zeb1/2, Snai1/2 and Twist1. Here, we find that EMT-TFs can be dynamically degraded by an atypical ubiquitin E3 ligase complex Skp1-Pam-Fbxo45 (SPFFbxo45) through the ubiquitin proteasome system (UPS). The key step is recognition of EMT-TFs by Fbxo45 through its SPRY domain for Zeb2, or F-box domain for the other three EMT-TFs Snai1, Snai2 and Twist1, respectively.
- hsa-miR-141-3p (microRNA) destabilizes ZEB1 by post transcriptional regulation.
  Evidence (PMID 18376396; Homo sapiens): On the basis of the preceding observations, we surmised that a function of miR-205 and the miR-200 family is to prevent expression of ZEB1 and SIP1 in epithelial cells, which may otherwise trigger EMT by downregulating E-cadherin, and further, that downregulation of the microRNAs may be sufficient to initiate EMT. To test this, we examined the effect of the microRNA inhibitors on cell phenotype.We found that all five members of the microRNA-200 family (miR-200a, miR-200b, miR-200c, miR-141 and miR-429) and miR-205 were markedly downregulated in cells that had undergone EMT in response to transforming growth factor (TGF)-β or to ectopic expression of the protein tyrosine phosphatase Pez.Together, these microRNAs cooperatively regulate expression of the E-cadherin transcriptional repressors ZEB1 (also known as δEF1) and SIP1 (also known as ZEB2), factors previously implicated in EMT and tumour metastasis.
- hsa-miR-200a-3p (microRNA) destabilizes ZEB1 by post transcriptional regulation.
  Evidence (PMID 18376396; Homo sapiens): On the basis of the preceding observations, we surmised that a function of miR-205 and the miR-200 family is to prevent expression of ZEB1 and SIP1 in epithelial cells, which may otherwise trigger EMT by downregulating E-cadherin, and further, that downregulation of the microRNAs may be sufficient to initiate EMT. To test this, we examined the effect of the microRNA inhibitors on cell phenotype.We found that all five members of the microRNA-200 family (miR-200a, miR-200b, miR-200c, miR-141 and miR-429) and miR-205 were markedly downregulated in cells that had undergone EMT in response to transforming growth factor (TGF)-β or to ectopic expression of the protein tyrosine phosphatase Pez.Together, these microRNAs cooperatively regulate expression of the E-cadherin transcriptional repressors ZEB1 (also known as δEF1) and SIP1 (also known as ZEB2), factors previously implicated in EMT and tumour metastasis.
- hsa-miR-200c-3p (microRNA) destabilizes ZEB1 by post transcriptional regulation.
  Evidence (PMID 18376396; Homo sapiens): On the basis of the preceding observations, we surmised that a function of miR-205 and the miR-200 family is to prevent expression of ZEB1 and SIP1 in epithelial cells, which may otherwise trigger EMT by downregulating E-cadherin, and further, that downregulation of the microRNAs may be sufficient to initiate EMT. To test this, we examined the effect of the microRNA inhibitors on cell phenotype.We found that all five members of the microRNA-200 family (miR-200a, miR-200b, miR-200c, miR-141 and miR-429) and miR-205 were markedly downregulated in cells that had undergone EMT in response to transforming growth factor (TGF)-β or to ectopic expression of the protein tyrosine phosphatase Pez.Together, these microRNAs cooperatively regulate expression of the E-cadherin transcriptional repressors ZEB1 (also known as δEF1) and SIP1 (also known as ZEB2), factors previously implicated in EMT and tumour metastasis.
- hsa-mir-200b-3p (microRNA) destabilizes ZEB1 by post transcriptional regulation.
  Evidence (PMID 18376396; Homo sapiens): On the basis of the preceding observations, we surmised that a function of miR-205 and the miR-200 family is to prevent expression of ZEB1 and SIP1 in epithelial cells, which may otherwise trigger EMT by downregulating E-cadherin, and further, that downregulation of the microRNAs may be sufficient to initiate EMT. To test this, we examined the effect of the microRNA inhibitors on cell phenotype.We found that all five members of the microRNA-200 family (miR-200a, miR-200b, miR-200c, miR-141 and miR-429) and miR-205 were markedly downregulated in cells that had undergone EMT in response to transforming growth factor (TGF)-β or to ectopic expression of the protein tyrosine phosphatase Pez.Together, these microRNAs cooperatively regulate expression of the E-cadherin transcriptional repressors ZEB1 (also known as δEF1) and SIP1 (also known as ZEB2), factors previously implicated in EMT and tumour metastasis.
- miR-429 (microRNA) destabilizes ZEB1 by post transcriptional regulation.
  Evidence (PMID 18376396; Homo sapiens): On the basis of the preceding observations, we surmised that a function of miR-205 and the miR-200 family is to prevent expression of ZEB1 and SIP1 in epithelial cells, which may otherwise trigger EMT by downregulating E-cadherin, and further, that downregulation of the microRNAs may be sufficient to initiate EMT. To test this, we examined the effect of the microRNA inhibitors on cell phenotype.We found that all five members of the microRNA-200 family (miR-200a, miR-200b, miR-200c, miR-141 and miR-429) and miR-205 were markedly downregulated in cells that had undergone EMT in response to transforming growth factor (TGF)-β or to ectopic expression of the protein tyrosine phosphatase Pez.Together, these microRNAs cooperatively regulate expression of the E-cadherin transcriptional repressors ZEB1 (also known as δEF1) and SIP1 (also known as ZEB2), factors previously implicated in EMT and tumour metastasis.
- mir-205 (non-coding RNA) destabilizes ZEB1 by post transcriptional regulation.
  Evidence (PMID 18376396; Homo sapiens): On the basis of the preceding observations, we surmised that a function of miR-205 and the miR-200 family is to prevent expression of ZEB1 and SIP1 in epithelial cells, which may otherwise trigger EMT by downregulating E-cadherin, and further, that downregulation of the microRNAs may be sufficient to initiate EMT. To test this, we examined the effect of the microRNA inhibitors on cell phenotype.We found that all five members of the microRNA-200 family (miR-200a, miR-200b, miR-200c, miR-141 and miR-429) and miR-205 were markedly downregulated in cells that had undergone EMT in response to transforming growth factor (TGF)-β or to ectopic expression of the protein tyrosine phosphatase Pez.Together, these microRNAs cooperatively regulate expression of the E-cadherin transcriptional repressors ZEB1 (also known as δEF1) and SIP1 (also known as ZEB2), factors previously implicated in EMT and tumour metastasis.
- DAB2IP (Disabled homolog 2-interacting protein) represses the expression of ZEB1 by transcriptional regulation (indirect).
  Evidence (PMID 27858941; Homo sapiens): Through inhibition of PI3K–AKT signaling, DAB2IP also represses ZEB1, another CSC determinant.
- GRHL2 (Grainyhead-like protein 2 homolog) represses the expression of ZEB1 by transcriptional regulation (indirect).
  Evidence (PMID 23814079; Homo sapiens, breast cancer cell): we could further demonstrate that expression of GRHL2 is directly suppressed by the transcription factor zinc finger enhancer-binding protein 1 (ZEB1), which in turn is a direct target for repression by GRHL2, suggesting that the EMT transcription factors GRHL2 and ZEB1 form a double negative regulatory feedback loop in breast cancer cells.